# ACTN1 mutation
KEGG variant 87v1, Homo sapiens
Type: Loss of function
Gene: ACTN1  alpha-actinin-1 isoform b

## Variations
  mutations; OmimVar: 102575

## Networks
  IgSF CAM signaling (nt06546)

## Diseases
  Bleeding disorder platelet-type (H01235)

## References
  Kunishima S et al. ACTN1 mutations cause congenital macrothrombocytopenia. Am J Hum Genet 92:431-8 (2013) doi:10.1016/j.ajhg.2013.01.015
